Pathway figure: Arabinogalactan Proteins: Focus on the Role in Cellulose Synthesis and Deposition during Plant Cell Wall Biogenesis
Paper: Arabinogalactan Proteins: Focus on the Role in Cellulose Synthesis and Deposition during Plant Cell Wall Biogenesis. Sue Lin, et al. Int J Mol Sci. 2022 Jun;23(12):6578. PMC9223364, F1
Candidate Homo sapiens genes, from OCR of the figure and alias matching: ACSL5, ACACA, BMS1, ACACB, B3GALT4, AGPS, PLA2G15, ACSS2, ACCS

Caption: A hypothetical model of AGP involvement in cellulose synthesis via the 1-aminocyclopropane-1-carboxylic acid (ACC)-mediated pathway. AGPs may sense extracellular signals by carbohydrate moieties and transmit signals to some receptor kinases, thereby regulating cell wall formation by promoting cellulose synthesis through an ethylene-independent ACC pathway. Cellulose microfibrils are synthesized by cellulose synthase complexes (CSCs) that are present at the plasma membrane. GALT2 localized to the endoplasmic reticulum (ER) and the Golgi and GALT5 localized to Golgi vesicles function in AGP O-glycosylation []. AtSOS5/AtFLA4, FEI1, and FEI2 are localized to the plasma membrane [,]. The GALT2 GALT5/AtSOS5/FEI1 FEI2 pathway is represented according to Basu et al. [].
